Syndecan-1 (gene SDC1, UniProt Q08DZ5, BMDBP01579)

Organism: Bos taurus
Type: enzyme
General function: Involved in cytoskeletal protein binding
Specific function: Cell surface proteoglycan that bears both heparan sulfate and chondroitin sulfate and that links the cytoskeleton to the interstitial matrix. Regulates exosome biogenesis in concert with SDCBP and PDCD6IP.

Associated metabolites
Heparan sulfate